A biochemical reaction

Equation
Protein glutamine + S-Adenosyl-L-methionine <=> Protein N5-methyl-L-glutamine + S-Adenosyl-L-homocysteine

Compounds
S-Adenosyl-L-methionine (C00019, C15H22N6O5S)
S-Adenosyl-L-homocysteine (C00021, C14H20N6O5S)
Protein glutamine (C02583, C6H9N3O3R2)
Protein N5-methyl-L-glutamine (C20858, C7H11N3O3R2)

Substrate-product pairs
S-Adenosyl-L-methionine / S-Adenosyl-L-homocysteine (RC00003)
Protein glutamine / Protein N5-methyl-L-glutamine (RC03279)

This reaction is S-adenosyl-L-methionine:[protein]-L-glutamine (N5-glutamine)-methyltransferase.
KEGG reaction R10806

Enzymes
peptide chain release factor N5-glutamine methyltransferase (EC 2.1.1.297)
ribosomal protein uL3 N5-glutamine methyltransferase (EC 2.1.1.298)

Orthologs
release factor glutamine methyltransferase (hemK, prmC, K02493): human HEMK1; Arabidopsis AT5G64150; E. coli prmC
ribosomal protein L3 glutamine methyltransferase (prmB, K07320): E. coli prmB

Comment
The enzyme ec 2.1.1.297 methylates peptide chain release factor 1 or 2.
The enzyme ec 2.1.1.298 methylates ribosomal protein L3.

Cross-references
RHEA: 57455
